Target: NUP210L
Organism: Homo sapiens
Identifier: Q5VU65
Protein name: Nuclear pore membrane glycoprotein 210-like

Regulation collected from pathway and interaction resources:
1. FOXP3 (Forkhead box protein P3) regulates transcription of NUP210L [HTRIdb; PMID 20554955]

Intercellular roles and location: cell surface, intracellular, transmembrane, transmembrane predicted